Olfr130 (MGI:MGI:2177513)
Organism: Mus musculus
Type: Gene Ontology causal activity model

Annotated activities:
- Or2g7 acts causally upstream of or within sensory perception of smell [sequence alignment: PMID 14611657]
- Or2g7 acts causally upstream of or within G protein-coupled receptor signaling pathway [sequence alignment: PMID 14611657]
- Or2g7 has olfactory receptor activity [sequence alignment: PMID 14611657]
Other statements:
- Or2g7 (located in membrane) [sequence alignment: PMID 14611657]